Organisms with evidence: not recorded in this copy
Source: MetaCyc
The source copy stores no step order; order and directions below are inferred from shared metabolites.

Reactions in order:
1. ADP-L-glycero-β-D-manno-heptose + alpha-D-Kdo-(2->6)-tetra-acylated lipid A (H. pylori) => alpha-Hep-(1->5)-tetra-acylated lipid A (H. pylori) + ADP + H+ (EC 2.4.99.-)
   enzyme: lipopolysaccharide heptosyltransferase I, gene not recorded
2. ADP-L-glycero-β-D-manno-heptose + alpha-Hep-(1->5)-tetra-acylated lipid A (H. pylori) => alpha-Hep-(1->3)-alpha-Hep-(1->5)-tetra-acylated lipid A (H. pylori) + ADP + H+ (EC 2.4.99.-)
   enzyme: lipopolysaccharide heptosyltransferase II, gene not recorded
3. alpha-Hep-(1->3)-alpha-Hep-(1->5)-tetra-acylated lipid A (H. pylori) + ADP-D-glycero-β-D-manno-heptose => alpha-D,D-Hep-(1->2)-alpha-L,D-Hep-(1->3)-alpha-L,D-Hep-(1->5)-tetra-acylated lipid A (H. pylori) + ADP + H+ (EC 2.4.99.-)
   enzyme: heptosyltransferase III, gene not recorded
4. UDP-α-D-galactose + alpha-D,D-Hep-(1->2)-alpha-L,D-Hep-(1->3)-alpha-L,D-Hep-(1->5)-tetra-acylated lipid A (H. pylori) => beta-D-Gal-(1->7)-alpha-D,D-Hep-(1->2)-alpha-L,D-Hep-(1->3)-alpha-L,D-Hep-(1->5)-tetra-acylated lipid A (H. pylori) + UDP + H+ (EC 2.4.1.-)
   no enzyme is linked to this step in the database
5. UDP-α-D-glucose + beta-D-Gal-(1->7)-alpha-D,D-Hep-(1->2)-alpha-L,D-Hep-(1->3)-alpha-L,D-Hep-(1->5)-tetra-acylated lipid A (H. pylori) => H. pylori core oligosaccharide-lipid A + UDP + H+ (EC 2.4.1.-)
   enzyme: core oligosaccharide alpha-(1,4)-glucosyltransferase, gene not recorded
6. reaction without a stored equation

This is the pathway lipid A-core biosynthesis (H. pylori)

Identifier: PWY2DNV-4
Pathway class: Lipid A-core Biosynthesis
Expected taxonomic range: Helicobacter pylori
